Pathway figure: Personalized quantitative models of NAD metabolism in hepatocellular carcinoma identify a subgroup with poor prognosis
Paper: Personalized quantitative models of NAD metabolism in hepatocellular carcinoma identify a subgroup with poor prognosis. Adithya Chedere, et al. Front Oncol. 2022;12:954512. PMC9565660, F1
Text mining of the figure suggests these Homo sapiens genes: CD38, C2, C3

Caption: NAD Biosynthesis is perturbed in HCC. (A) Diagrammatic representation of the liver NADnet. Metabolites are represented as yellow nodes; enzymes are in cyan colour. NAD+ can be synthesised by the three different routes - (A) Route I: de novo biosynthesis pathway starting with the precursor tryptophan (B) Route II: Preiss−Handler pathway from nicotinic acid and (C) Route III: NAD salvage pathway utilising nicotinamide and nicotinamide riboside for NAD+ biosynthesis. Note: NAD represents total NAD in the system (both oxidised and reduced form). (B) Validation of the liver NADnet. The above panel (Measured) is adopted from the report of Mori et al. and represents the metabolic reconstruction of NAD biosynthesis in mouse liver tissue and reflects the main route of NAD generation is via NMN. The below panel (Calculated) is the reconstruction of NAD biosynthesis from steady-state concentrations and fluxes obtained from model simulation. r is the Spearman correlation between measured and calculated fluxes. r* is the Spearman correlation between measured and calculated metabolite concentrations. (C) Time course simulation of NAD levels for the base model. The blue curve shows the changes in NAD concentration (µM) (log10 scale) with respect to time(s) (log10 scale).
